Gng4 (MGI:MGI:102703)
Organism: Mus musculus
Type: Gene Ontology causal activity model

Annotated activities:
- Gng4 has GTPase activity [PMID 2122451]
- Gng4 acts causally upstream of or within G protein-coupled receptor signaling pathway [PMID 2122451]
Other statements:
- Gng4 (part of heterotrimeric G-protein complex) [PMID 2122451]